Esophageal squamous cell carcinoma
Organism: Homo sapiens
Source: UniProt tissue, tissue

Members (2):
- NMES1, RETREG1